EC 2.5.1.18, glutathione transferase (SABIO-RK enzyme)
Other names: RX:glutathione R-transferase; glutathione S-transferase; glutathione S-alkyltransferase; glutathione S-aryltransferase; S-(hydroxyalkyl)glutathione lyase; glutathione S-aralkyltransferase; glutathione S-alkyl transferase; GST
Class: Transferases > Transferring alkyl or aryl groups, other than methyl groups > Transferring alkyl or aryl groups, other than methyl groups

Reactions measured:
- Reduced glutathione + RX <-> HX + R-S-Glutathione
- Reduced glutathione + 1-Fluoro-2,4-dinitrobenzene <-> S-(2,4-Dinitrophenyl)glutathione + HF
- Reduced glutathione + 1-Chloro-2,4-dinitrobenzene <-> HCl + S-(2,4-Dinitrophenyl)glutathione
- Reduced glutathione + (+)-anti-BPDE <-> Glutathione conjugate of (+)-anti-BPDE
- Reduced glutathione + (-)-anti-BPDE <-> Glutathione conjugate of (-)-anti-BPDE
- Reduced glutathione + Bromodichlormethane <-> Hydrobromic acid + S-Dichlormethyl-glutathione
- Androst-5-ene-3,17-dione <-> Androst-4-ene-3,17-dione
- H2O + S-Glutathionyl benzoate <-> Benzoate + Reduced glutathione
- Reduced glutathione + Monobromobimane <-> Hydrobromic acid + S-(Gluthathionyl)-bimane
- Reduced glutathione + Ethacrynic acid <-> HCl + S-(Ethacrynyl)glutathione
- Reduced glutathione + Benzyl isothiocyanate <-> S-(N-Benzylthiocarbamoyl)glutathione
- Reduced glutathione + Sulforaphane <-> S-(N-(4-Methylsulfinyl)butylthiocarbamoyl)glutathione
- Reduced glutathione + Phenethyl isothiocyanate <-> S-(N-Phenethylthiocarbamoyl)glutathione
- Reduced glutathione + Ethacrynic acid <-> Ethacrynic acid glutathione conjugate
- Reduced glutathione + Dichloromethane <-> HCl + S-Chloromethyl glutathione
- Reduced glutathione + 4-Chloro-3,5-dinitrobenzoic acid <-> HCl + S-(3,5-Dinitrobenzoyl)glutathione
- Reduced glutathione + Dibromomethane <-> Hydrobromic acid + S-Bromomethyl glutathione
- Reduced glutathione + 7-Chloro-4-nitrobenzo-2-oxa-1,3-diazole <-> HCl + S-(4-Nitrophenyl-2-oxa-1,3-diazole)glutathione
- Reduced glutathione + 4-Nitrocinnamaldehyde <-> 4-Nitrocinnamaldehyde glutathione conjugate
- Reduced glutathione + 4-Vinylpyridine <-> S-(4-Ethylpyridine)glutathione
- Reduced glutathione + Phosphonomycin <-> 2-Hydroxy-3-(S-glutathionyl)propylphosphonate
- Reduced glutathione + Ketoprofenyl-acyl-CoA <-> Coenzyme A + Ketoprofenyl-S-acyl-glutathione
- Reduced glutathione + 1,2-Dichloro-4-nitrobenzene <-> HCl + S-(2-Chloro-4-nitrophenyl)glutathione
- 2 Reduced glutathione + (beta-(13-Hydroperoxy-cis-9, trans-11-octadecadienoyl)-gamma-palmitoyl)-L-alpha-phosphatidylcholine <-> Unknown + 2 H2O + Oxidized glutathione
- S-Methyl GSH + 1-Chloro-2,4-dinitrobenzene <-> Unknown + HCl
- Reduced glutathione + 1-Bromo-2,4-dinitrobenzene <-> S-(2,4-Dinitrophenyl)glutathione + Hydrobromic acid
- Reduced glutathione + 1-Iodo-2,4-dinitrobenzene <-> HI + S-(2,4-Dinitrophenyl)glutathione
- 2 Reduced glutathione + Cumene hydroperoxide <-> H2O + Oxidized glutathione + 2-Phenyl-2-propanol
- Reduced glutathione + Allyl isothiocyanate <-> S-(N-Allylthiocarbamoyl)glutathione
- 2 Reduced glutathione + Hydroxyethyl disulfide <-> Oxidized glutathione + 2 2-Mercaptoethanol
- Reduced glutathione + Bromoacetate <-> Br- + 2-S-Glutathionyl acetate
- Reduced glutathione + 4-Hydroxy-2-nonenal <-> 4-Hydroxynonenal glutathione conjugate